Reaction catalysed:
- Cleaves the signal peptide of 3 to 12 amino acids from the N-terminal of preflagellin, usually at Arg-Gly-|- or Lys-Gly-|-, to release flagellin

Swiss-Prot proteins (5 in 5 organisms):
- Haloarcula marismortui (strain ATCC 43049 / DSM 3752 / JCM 8966 / VKM B-1809) (Halobacterium marismortui): rrnAC2525 (Q5UZH5)
- Methanocaldococcus jannaschii (strain ATCC 43067 / DSM 2661 / JAL-1 / JCM 10045 / NBRC 100440) (Methanococcus jannaschii): flaK (Q58312)
- Methanococcus maripaludis (strain C6 / ATCC BAA-1332): flaK (A9A677)
- Methanococcus maripaludis (strain DSM 14266 / JCM 13030 / NBRC 101832 / S2 / LL): flaK (Q6LZR9)
- Methanococcus voltae: flaK (Q8NKW5)

This is EC 3.4.23.52, preflagellin peptidase.
Class: Hydrolases (EC 3.-.-.-) > Acting on peptide bonds (peptidases) (EC 3.4.-.-) > Aspartic endopeptidases (EC 3.4.23.-)
Comments:
- An aspartic peptidase from Archaea but not bacteria.
- In peptidase family A24 (type IV prepilin peptidase family).
